Heteromerization and mu opioid receptor signaling and trafficking
Heteromerization Modulates mu Opioid Receptor Functional Properties in vivo. Muzeyyen Ugur, et al. Front Pharmacol. 2018;9:1240. PMC6244869, F1

Impact of heteromerization on mu opioid receptor signaling and trafficking. Heteromerization can take place in the endoplasmic reticulum. Association with another opioid receptor positively modulates mu opioid receptor G protein-dependent signaling whereas association with a non-opioid receptor negatively regulates it. Heteromerization also favors the recruitment the β-arrrestin dependent pathway upon internalization in the endosomal compartments. Native receptor pairs for which information is available are indicated.
